Relations of Homo sapiens KCNK5 in HumanCyc, through Pathway Commons
These relations were computed from reaction records, so a cited paper may support only one of the underlying steps.

KCNK5 catalyses a step that follows the step catalysed by SLC24A1.
KCNK5 catalyses a step that precedes the step catalysed by SLC24A1.
KCNK5 controls transport of the chemical potassium(1+) [PMID 9023774, 9230439, 9452476, 9831708, 10025409, 10219239 and 51 more].